Complex: Telosome complex
Organism: Saccharomyces cerevisiae S288C
Complex Portal accession: CPX-2112
Also called: Rap1-Rif1-Rif2 telosome; Rap1-Rif1-Rif2 telomere cap; shelterin complex

A protective cap that inhibits telomerase, counteracts SIR-mediated transcriptional silencing, and prevents inadvertent recognition of telomeres as DNA double-strand breaks. Rif1 and Rif2 have separable and independent Rap1-binding epitopes, allowing Rap1 recruitment and binding over large distances (42-110 A).

Properties: Rif1 tetramerization and Rif2 polymerization modules give rise to a higher-order architecture that interlinks Rap1 units.

Gene Ontology: shelterin complex (GO:0070187); telomeric DNA binding (GO:0042162); telomere maintenance (GO:0000723)

Components:
UniProt EBI-8769060
RAP1 (DNA-binding protein RAP1, UniProt P11938)
RIF1 (Telomere length regulator protein RIF1, UniProt P29539)
RIF2 (Protein RIF2, UniProt Q06208)

PDB structures: 4BJT, 4BJ5
Evidence: biological system reconstruction evidence based on inference from background scientific knowledge used in manual assertion (ECO:0005547)